Glycan: (Gal4Me)1 (GalNAc)1 (Glc)1 (GlcNAc)1 (LFuc)1 (Man)2 (Xyl)1 (Cer)1
KEGG glycan G05046

## Properties
- Mass: 1347.2 (Cer)
- Composition: (Gal4Me)1 (GalNAc)1 (Glc)1 (GlcNAc)1 (LFuc)1 (Man)2 (Xyl)1 (Cer)1

## Cross-references
- CCSD
- GlyTouCan: G84929OY
- JCGGDB: JCGG-STR024555
